chlorophyllide-a oxygenase
KEGG reaction R10080

Equation:
Chlorophyllide + 2 Oxygen + 2 NADPH + 2 H+ <=> Chlorophyllide b + 3 H2O + 2 NADP+

Compounds:
- H2O (C00001, H2O)
- NADPH (C00005, C21H30N7O17P3)
- NADP+ (C00006, C21H29N7O17P3)
- Oxygen (C00007, O2)
- H+ (C00080, H)
- Chlorophyllide (C02139, C35H34MgN4O5)
- Chlorophyllide b (C16541, C35H32MgN4O6)

Substrate-product pairs:
- NADPH / NADP+ (RC00001)
- Chlorophyllide / Chlorophyllide b (RC00769)

Enzymes:
- 1.13.12.15 3,4-dihydroxyphenylalanine oxidative deaminase (EC 1.14.13.122)

Orthologs:
- chlorophyllide a oxygenase (CAO, K13600): Arabidopsis CH1

Comment:
- two-step reaction (see R08203+R08204)

Cross-references:
- RHEA: 30362
